Pathway figure: Major metabolic pathways activated in wheat under drought stress based on GC-MS-identified metabolites
Paper: Integrated morpho-physiological, metabolomic and transcriptomic profiling uncovers ethylene-mediated metabolic regulation shaping drought resilience in wheat. Arzoo Ahad, et al. BMC Plant Biol. 2026;26(NA). PMC13317237, F4

Caption: Schematic representation of the major metabolic pathways activated in wheat under drought stress based on GC-MS-identified metabolites. The pathways include: (1) Pentose phosphate pathway, (2) Cutin and suberin biosynthesis, (3) Lipid remodeling and β-oxidation, (4) Cellular respiration (glycolysis and TCA cycle), (5) Amino acid metabolism, (6) Phenylpropanoid pathway, (7) Aromatic compound metabolism, and (8) Phenolic compound and salicylic acid biosynthesis. Metabolites identified through GC-MS were mapped onto each pathway to indicate their potential roles in stress adaptation
